Alprostadil
Canis lupus familiaris, Comparative Toxicogenomics Database, MeSH D000527

Effects on cell and tissue processes:
- Alprostadil results in increased glomerular filtration, in Kidney (PMID 702355)
- Alprostadil inhibits the reaction [ADA results in increased lipid catabolic process], in Adipocytes (PMID 7910434)
- Alprostadil results in increased positive regulation of urine volume, in Cardiovascular System (PMID 7614653)
- Alprostadil results in increased positive regulation of urine volume, in Kidney (PMID 702355)
- Lidocaine inhibits the reaction [Alprostadil results in increased positive regulation of urine volume], in Kidney (PMID 7614653)
- Phenylbutazone inhibits the reaction [Alprostadil results in increased positive regulation of urine volume], in Kidney (PMID 702355)
- Alprostadil affects regulation of blood pressure, in Blood Vessels (PMID 44456)
- Alprostadil promotes the reaction [15-Hydroxy-11 alpha,9 alpha-(epoxymethano)prosta-5,13-dienoic Acid results in increased regulation of blood pressure], in Lung, Blood Vessels (PMID 11334556)
- Alprostadil results in decreased regulation of blood pressure, in Arteries (PMID 15236040, 7614653)
- Alprostadil results in increased renal sodium excretion, in Kidney (PMID 702355)
- Alprostadil inhibits the reaction [Phenylephrine results in increased vasoconstriction], in Cardiovascular System (PMID 7734265)
- Alprostadil results in decreased vasoconstriction, in Lung (PMID 881390)
- Alprostadil results in decreased vasoconstriction, in Pulmonary Artery (PMID 3148479, 9428554)
- Alprostadil results in increased vasodilation, in Pulmonary Artery (PMID 3148479)
